Predicted human protein complexes, hu.MAP 2.0, confidence level 5 of 5 (1 is the highest)

Complex 00002: FAM168B, PLEKHB1, RBPMS2, DAZAP2, RBFOX2, SLC4A7, RBMS2, RBPMS, CLCC1, GDE1
Complex 00003: PPP1R12A, SLC20A1, FLVCR1, SYPL1, VAMP3, DRAP1, PHF7, MICA
Complex 00008: WDR74, UTP23, SURF6, CARD8, MAK16, FRMD6, RRP1
Complex 00009: TIAL1, DZIP3, CBR3, TIA1, GAMT, UBL5, RBP1
Complex 00011: EMILIN2, ZNF260, MATN2, NELL2, NELL1, C4orf48
Complex 00012: GAL3ST1, PSG11, PSG4
Complex 00017: NDUFAB1, SDHAF1, LYRM4, LYRM2, LYRM7, OXSM, GPX7, GAK
Complex 00020: TBC1D15, TBC1D17, GRAMD4, KIF22
Complex 00021: KIAA0930, SFN
Complex 00023: STMN1, AIP
Complex 00025: SERPINB12, CLEC2L
Complex 00028: RASSF3, HPCAL4, LITAF
Complex 00034: HDLBP, CSDE1, ZNFX1
Complex 00035: SIPA1L2, SAMD4B, GARRE1, CAMKK1
Complex 00041: C8orf33, ZBTB11, HP1BP3, ZCCHC9, LIN28B, ZC3H8, SRSF5, LARP7, ZCRB1, NOP10, DKC1, POP1, KRR1, GAR1, RRP9, CTCF
Complex 00043: RANBP17, KCNK16, CCPG1, SMYD4, ESRRA, SEC62, ESRRB, GYPB
Complex 00045: SAP30BP, HTATSF1, CDK11A, CDK11B, TCOF1
Complex 00047: FBXL15, CUL1
Complex 00048: ADHFE1, YJEFN3, NPEPL1, ZNRF2, ACMSD, WDR5B, RPIA, DHH
Complex 00058: FHIP1B, FHIP1A, HOOK1, HOOK3, AKTIP, NAB1, CTIF, NAB2
Complex 00059: PPP1R3B, PPP1R3C, PPP1R3D
Complex 00060: KCTD21, DOC2A, DOC2B
Complex 00061: SIGLECL1, TTC12
Complex 00063: TNFRSF13B, ZNF646, ZFP91, FIZ1
Complex 00067: KCNG4, KCNB2, CTSH, CST4, CST1
Complex 00068: SLC39A12, SEMA4G, PODXL2, KCNJ8, CD1B
Complex 00072: CCDC51, PCDH18, PCDH20, LY6G6C, CDSN
Complex 00077: PLSCR1, SPRY2, REEP2, REEP1
Complex 00085: CTNNBL1, ZNF266, ZNF394
Complex 00089: H2AC20, VPS13D, PRDX4, MDC1, MTA2
Complex 00092: CDC42BPA, TMEM45A, KCTD17, FAM89A, SLC1A3, PDPK1, DHX37, KCTD2, THAP9, KCTD5, POLK, TFAM
Complex 00095: ZNF609, TRIM27, SCML2, ACTL8, USP7
Complex 00097: CAMKMT, TIMM44, COL3A1, COL1A1, COL1A2, ERAL1
Complex 00101: KBTBD8, KLHL29, ATP23, CSPP1, WDR76, GAN, MOG
Complex 00103: DCUN1D4, KLHL6, KLHL7, MSRB3, RBP4
Complex 00105: TUBA1C, DNAJA2, TUBA1B, ATP5MK, DNAJA1, SLC7A5, TUBA3E, ENDOG, NCSTN
Complex 00106: ACAD9, PDSS2, PDSS1, THEM4, GSTT2, COA1
Complex 00109: RNASEH1, CLEC3A, PHF10
Complex 00112: MPHOSPH8, TASOR2, ZNF597, TASOR
Complex 00113: TRMT61B, CARS2, TPPP, PPIE